beta-Naphthoflavone
Phalacrocorax auritus, Comparative Toxicogenomics Database, MeSH D019324

Beta-Naphthoflavone results in increased expression of protein:
- CYP1A1 (PMID 11544144)
